EC 1.1.1.125: 2-deoxy-D-gluconate 3-dehydrogenase (BRENDA)
Synonyms: 2-deoxy-D-gluconate 3-dehydrogenase, 2-deoxygluconate dehydrogenase, 2-deoxygluconic acid dehydrogenase, KduD
MetaCyc pathways: 2-deoxy-D-glucose 6-phosphate degradation; 3,6-anhydro-alpha-L-galactopyranose degradation; 4-deoxy-L-threo-hex-4-enopyranuronate degradation
KEGG pathways: Pentose and glucuronate interconversions

Protein in Pseudomonas sp.: studied in [Eichhorn 1965]
Natural substrates and products in Pseudomonas sp.: 2-deoxy-D-gluconate + NAD+ -> 3-dehydro-2-deoxy-D-gluconate + NADH [Eichhorn 1965]
Cofactors in Pseudomonas sp.: NAD+ (can not be replaced by NADP+) [Eichhorn 1965]
Activators (+) in Pseudomonas sp.: FMN (stimulatory effect) [Eichhorn 1965]
Inhibitors (-) in Pseudomonas sp.: NAD+ (inhibition at high concentrations) [Eichhorn 1965]
KM in Pseudomonas sp.: 1.54-5 mM for 2-deoxy-D-gluconate [Eichhorn 1965]
Specific activity in Pseudomonas sp.: 32 µmol/min/mg [Eichhorn 1965]
Source tissue in Pseudomonas sp.: cell culture (inducible enzyme synthesis by growth in 2-deoxy-D-gluconate containing medium) [Eichhorn 1965]
pH optimum in Pseudomonas sp.: 7.9-8.9 [Eichhorn 1965]
Storage in Pseudomonas sp.: -5°C, 10 days [Eichhorn 1965]
Purification in Pseudomonas sp.: partial [Eichhorn 1965]
Names used in Pseudomonas sp.: 2-deoxygluconic acid dehydrogenase [Eichhorn 1965]

Protein in Escherichia coli: studied in [Rothe 2013]
Function in Escherichia coli: malfunction (when grown in the presence of galacturonate or glucuronate, kduID deficient Escherichia coli have a 30% to 80% lower maximal cell density and 1.5 to 2fold longer doubling times under osmotic stress conditions than wild type Escherichia coli) [Rothe 2013]
Expression in Escherichia coli: up-regulated (galacturonate and glucuronate induced kduD and kduI gene expression 3fold and 7 to 11fold, respectively, under aerobic conditions as well as 9 to 20fold and 19 to 54fold, respectively, under anaerobic conditions) [Rothe 2013]
Names used in Escherichia coli: 2-deoxy-D-gluconate 3-dehydrogenase [Rothe 2013]; KduD [Rothe 2013]

References:
[Eichhorn 1965] Eichhorn, M.M.; Cynkin, M.A. Microbial metabolism of 2-deoxyglucose; 2-deoxygluconic acid dehydrogenase (1965), Biochemistry, 4, 159-165.
[Rothe 2013] Rothe, M.; Alpert, C.; Loh, G.; Blaut, M. Novel insights into E. colis hexuronate metabolism: KduI facilitates the conversion of galacturonate and glucuronate under osmotic stress conditions (2013), PLoS ONE, 8, e56906.